Type: complex
Organism: Homo sapiens

Curated causal relations that act on it:
- CALCA (Calcitonin gene-related peptide 1) up-regulates the activity of [this complex] by binding.
  Evidence (PMID 24115156; Homo sapiens): Calcitonin gene-related peptide (CGRP) and adrenomedullin (AM) are related peptides that are potent vasodilators. The CGRP and AM receptors are heteromeric protein complexes comprised of a shared calcitonin receptor-like receptor (CLR) subunit and a variable receptor activity modifying protein (RAMP) subunit. RAMP1 enables CGRP binding whereas RAMP2 confers AM specificity.
- CALCRL (Calcitonin gene-related peptide type 1 receptor) is a component of [this complex].
  Evidence (PMID 24115156; Homo sapiens): Calcitonin gene-related peptide (CGRP) and adrenomedullin (AM) are related peptides that are potent vasodilators. The CGRP and AM receptors are heteromeric protein complexes comprised of a shared calcitonin receptor-like receptor (CLR) subunit and a variable receptor activity modifying protein (RAMP) subunit. RAMP1 enables CGRP binding whereas RAMP2 confers AM specificity.
- RAMP1 (Receptor activity-modifying protein 1) is a component of [this complex].
  Evidence (PMID 24115156; Homo sapiens): Calcitonin gene-related peptide (CGRP) and adrenomedullin (AM) are related peptides that are potent vasodilators. The CGRP and AM receptors are heteromeric protein complexes comprised of a shared calcitonin receptor-like receptor (CLR) subunit and a variable receptor activity modifying protein (RAMP) subunit. RAMP1 enables CGRP binding whereas RAMP2 confers AM specificity.

Regulated entity: CGRP receptor complex
Identifier: SIGNOR-C715
Members: RAMP1, CALCRL